DMRTA1 (Homo sapiens): relations recorded in Comparative Toxicogenomics Database

DMRTA1 is affected by 17beta-estradiol [PMID 31614463]; N(alpha)-methyl-L-tryptophan [PMID 31054353]; acrylamide [PMID 32763439]; aflatoxin B1 [PMID 27153756]; benzo[a]pyrene [PMID 27901495]; cisplatin [PMID 27392435]; paraquat [PMID 35182771]; rotenone [PMID 33512557]; silicon dioxide [PMID 23806026, 25895662]; sodium arsenite [PMID 34032870]; sunitinib [PMID 31533062]; temozolomide [PMID 31758290]; trichostatin A [PMID 24935251].